Enzyme: PR:000026196
Species: Homo sapiens
Database: iPTMnet

Substrates (phosphorylation sites) (1):
- SMAD2 (SMAD family member 2): S245 (PRO); S250 (PRO); S255 (PRO); T220 (PRO); PMID 10197981
